Text mining of the figure suggests these Homo sapiens genes: CDKN1A, TCEAL1, NSG1, H3P16, IFI27, PSMD9, ZNRD2, DCTN6, TMED7, H3P23, CDKN1C, CORO1A, H3P47, WARS1, CDKN2A, CDKN2B, CDKN2C, CDKN2D

Caption: The cell cycle is a series of events that lead to cell division. It comprises four phases: the first gap phase called G1 during which cells prepare for DNA replication, the S phase of DNA synthesis, a second gap phase called G2, and the M phase of cell mitosis in which segregation of replicated chromosomes into two separate cells occurs. Cells in G1 can, before DNA replication, enter a resting state, called G0. Progression through the cell cycle is tightly regulated by cyclin-dependent kinases (CDK 1, 2, 4, 6). CDKs are serine/threonine protein kinases that phosphorylate key substrates for DNA synthesis and mitotic progression. CDKs interact with various positive and negative cell cycle regulators. Cyclins (A, B, D, E) are positive cell cycle regulators that represent the regulatory subunits of CDKs; their binding to CDKs allows inactive CDKs adopting an active configuration, driving transition phases. Different cyclins are required at different phases of the cell cycle. For instance, D-type cyclins bind to CDK4/6 forming the active cyclin D/CDK4/6 complex that is necessary for progression through the G1 phase of the cell cycle. The G1 phase is considered a critical window during which cells decide to proliferate, assume a reversible arrest (G0), or begin a path toward terminal differentiation or senescence. The activity of CDKs can be counteracted by the CDK inhibitory protein/Kinase inhibitory protein (Cip/Kip) family, that includes p21CIP1 (p21), p27KIP1 (p27), p57KIP2 (p57) and by proteins of the INK4 family. These negative cell cycle regulators inhibit cell cycle progression by binding to specific CDKs alone (INK4 family) or cyclin-CDK complexes (Cip/Kip family).
Paper: The Challenging Pathway of Treatment for Neurogenesis Impairment in Down Syndrome: Achievements and Perspectives. Fiorenza Stagni, et al. Front Cell Neurosci. 2022;16:903729. PMC9130961, F3
Pathway figure: Challenging Pathway of Treatment for Neurogenesis Impairment in Down Syndrome: Achievements and Perspectives
